Organism: Homo sapiens
Location: Cell membrane; Lipid-anchor; Cytoplasm; Cytoplasmic side; cytoskeleton
General function: Involved in protein-glutamine gamma-glutamyltransferase activity
Specific function: Probably plays an important role in the regulation of erythrocyte shape and mechanical properties
Domains: Transglut_C (PF00927), Transglut_core (PF01841), Transglut_N (PF00868)

Associated metabolites
Cyclic AMP

Gene Ontology
Function: transferase activity, transferring amino-acyl groups; protein-glutamine gamma-glutamyltransferase activity; catalytic activity; transferase activity; transferase activity, transferring acyl groups
Process: metabolic process; peptide cross-linking; macromolecule metabolic process; macromolecule modification; protein modification process; post-translational protein modification

References
PMID 15489334, PMID 16572171, PMID 2052563, PMID 2300550, PMID 1689063, PMID 1544941, PMID 8499466, PMID 1558976, PMID 7819064, PMID 7772513, PMID 8547071, PMID 8547605, PMID 10406914

Protein: Erythrocyte membrane protein band 4.2 (gene EPB42, UniProt P16452, HMDBP08126, locus 15q15-q21); also called Erythrocyte protein 4.2, P4.2